10 reactions in ModelSEED biochemistry, ordered through shared intermediates.

1. rxn42002 | unnamed reaction | NADPH + O2 + L-Tryptophan + H+ => H2O + NADP + 9-N-hydroxy-L-tryptophan
2. rxn47986 | unnamed reaction | S-Adenosyl-L-methionine + 9-N-hydroxy-L-tryptophan <=> S-Adenosyl-homocysteine + H+ + 9-N-methoxy-tryptophan
3. rxn42250 | unnamed reaction | 3 ATP + L-Isoleucine + 9-N-methoxy-tryptophan + L-2-amino-8-oxodecanoate + CPD-17983 <=> 3 PPi + 3 AMP + 3 H+ + CPD-17982
4. rxn44620 | apidicin synthetase | CPD-17982 <=> ACP + apicidin
5. rxn44307 | unnamed reaction | L-Lysine => delta1-Piperideine-6-L-carboxylate
6. rxn45861 | unnamed reaction | NADPH + 2 H+ + delta1-Piperideine-6-L-carboxylate => NADP + L-Pipecolate
7. rxn43367 | unnamed reaction | ATP + L-Pipecolate + ACP <=> PPi + AMP + CPD-17983
8. rxn44627 | 2-aminodecanoate 8-hydroxylase | NADPH + O2 + H+ + L-2-aminodecanoate => H2O + NADP + (2S)-2-Amino-8-hydroxydecanoic acid
9. rxn44757 | 2-amino-8-hydroxydecanoate dehydrogenase | NADP + (2S)-2-Amino-8-hydroxydecanoic acid <=> NADPH + H+ + L-2-amino-8-oxodecanoate | dG'0 6.4 +/- 0.3 kcal/mol (eQuilibrator)
10. rxn47985 | unnamed reaction | L-2-aminodecanoate => Acetyl-CoA + 4 Malonyl-CoA

These steps belong to the MetaCyc pathway apicidin biosynthesis.
Classes: Cyclopeptide Biosynthesis; Antibiotic Biosynthesis; Secondary Metabolite Biosynthesis